Organism: Homo sapiens

Complexes listed under this subunit:
- [this subunit] x4 [PDB; PDB:5h2u, PDB:5d7v, PDB:8s1c]

Subunit: PTK6